Organism: Rhodopseudomonas palustris (strain ATCC BAA-98 / CGA009)

Member: Anhydro-N-acetylmuramic acid kinase, gene anmK (RPA2461), UniProt Q6N702, EC 2.7.1.170
  1,6-anhydro-N-acetyl-beta-muramate + ATP + H2O = N-acetyl-D-muramate 6-phosphate + ADP + H(+) [RHEA:24952]
  Function: Catalyzes the specific phosphorylation of 1,6-anhydro-N-acetylmuramic acid (anhMurNAc) with the simultaneous cleavage of the 1,6-anhydro ring, generating MurNAc-6-P. Is required for the utilization of anhMurNAc either imported from the medium or derived from its own cell wall murein, and thus plays a role in cell wall recycling.
  Evidence for the pathway: by sequence model

Pathway: 1,6-anhydro-N-acetylmuramate degradation (amino-sugar metabolism) in Rhodopseudomonas palustris (strain ATCC BAA-98 / CGA009).
